A KEGG ortholog group

Pathways:
  Ribosome (map03010)

Functional classification:
  KEGG Orthology (KO) > Brite Hierarchies > Protein families: genetic information processing > Ribosome
  Ribosome > Ribosomal proteins > Mitochondria/ Chloroplast > Large subunit
  Ribosomal proteins [br01610.html] > Ribosomal proteins in prokaryotes and eukaryotes

The ortholog described above: large subunit ribosomal protein L37
KEGG ortholog K17418
Symbol: MRPL37

Genes in model organisms:
  Homo sapiens (human): MRPL37
  Mus musculus (house mouse): Mrpl37
  Drosophila melanogaster (fruit fly): mRpL37, 3R:complement(10780965..>10782267) CG42633
  Caenorhabditis elegans (nematode): mrpl-37
  Rattus norvegicus (rat): Mrpl37
  Danio rerio (zebrafish): mrpl37

Cross-references:
  GO: 0005762

References:
  Kenmochi N et al. The human mitochondrial ribosomal protein genes: mapping of 54 genes to the chromosomes and implications for human disorders. Genomics 77:65-70 (2001) doi:10.1006/geno.2001.6622
